nicotinamide N-oxide
Mus musculus, Comparative Toxicogenomics Database, MeSH C037645

Interactions in context:
- LEPR affects the abundance of nicotinamide N-oxide (PMID 20567778)

Effects on cell and tissue processes:
- [bisphenol F affects heterocycle metabolic process] which results in increased abundance of nicotinamide N-oxide, in Liver (PMID 38685157)
